leukotriene-A4 hydrolase
KEGG ortholog K01254
Symbol: LTA4H
EC: 3.3.2.6

[Reactions catalysed]
Leukotriene A4 + H2O <=> Leukotriene B4 (R03057)

[Pathways]
Arachidonic acid metabolism (map00590)
Metabolic pathways (map01100)

[Functional classification]
KEGG Orthology (KO) > Brite Hierarchies > Protein families: metabolism > Peptidases and inhibitors
Enzymes > 3. Hydrolases > 3.3  Acting on ether bonds > 3.3.2  Ether hydrolases > 3.3.2.6  leukotriene-A4 hydrolase
Peptidases and inhibitors > Metallo peptidases > Family M1

[Genes in model organisms]
Homo sapiens (human): LTA4H
Mus musculus (house mouse): Lta4h
Drosophila melanogaster (fruit fly): CG10602
Caenorhabditis elegans (nematode): ltah-1.1, ltah-1.2
Saccharomyces cerevisiae (budding yeast): LAP2
Arabidopsis thaliana (thale cress): AT5G13520
Rattus norvegicus (rat): Lta4h
Danio rerio (zebrafish): lta4h
Schizosaccharomyces pombe (fission yeast): lap2
Oryza sativa japonica (Japanese rice): LKHA4

[Cross-references]
GO: 0004463

[References]
Evans JF et al. Purification and characterisation of leukotriene A4 hydrolase from rat neutrophils. Biochim Biophys Acta 840:43-50 (1985) PMID:3995081
Minami M et al. Molecular cloning of a cDNA coding for human leukotriene A4 hydrolase. Complete primary structure of an enzyme involved in eicosanoid synthesis. J Biol Chem 262:13873-6 (1987) PMID:3654641
Qiu H et al. Expression of 5-lipoxygenase and leukotriene A4 hydrolase in human atherosclerotic lesions correlates with symptoms of plaque instability. Proc Natl Acad Sci U S A 103:8161-6 (2006) doi:10.1073/pnas.0602414103
